A KEGG ortholog group

## Functional classification
* KEGG Orthology (KO) > Brite Hierarchies > Protein families: metabolism > Peptidases and inhibitors
* Enzymes > 3. Hydrolases > 3.4  Acting on peptide bonds (peptidases) > 3.4.11  Aminopeptidases > 3.4.11.4  this ortholog
* Peptidases and inhibitors > Metallo peptidases > Family M20

The ortholog described above: tripeptide aminopeptidase
KEGG ortholog K01258
Symbol: pepT
EC: 3.4.11.4

## Genes in model organisms
* Escherichia coli K-12 MG1655: pepT
* Bacillus subtilis subsp. subtilis 168: yqjE, pepT

## Cross-references
* COG: COG2195 COG0624
* GO: 0045148

## References
* Cha MH et al. The biochemical and molecular characterization of recombinant Bacillus subtilis tripeptidase (PepT) as a zinc-dependent metalloenzyme. Mol Cells 10:423-31 (2000)
* Strauch KL and Miller CG. Isolation and characterization Salmonella typhimurium mutants lacking a tripeptidase (peptidase T). J Bacteriol 154:763-71 (1983) PMID:6341363
